Cell proliferation and metastasis of gastric cancer by modulation of VGLL1 expression and activity
PI3K/AKT/β-Catenin Signaling Regulates Vestigial-Like 1 Which Predicts Poor Prognosis and Enhances Malignant Phenotype in Gastric Cancer. Bo-Kyung Kim, et al. Cancers (Basel). 2019 Dec;11(12):1923. PMC6966677, Figure 6

Cell proliferation and metastasis of gastric cancer by modulation of VGLL1 expression and activity. (a) Transcription of VGLL1 is regulated by the PI3K/AKT/β-catenin pathway. (b) VGLL1 formed complex with TEAD4 to activate transcription of MMP9, a target gene of VGLL1.

Candidate Homo sapiens genes, from OCR of the figure and alias matching: VGLL1, TEAD4, MMP9, CTNNB1, TCF4, LEF1
